Pathway figure: CircRNAs and the related signaling pathways in human cancers
Paper: Circular RNAs: Regulators of Cancer-Related Signaling Pathways and Potential Diagnostic Biomarkers for Human Cancers. Zuozhang Yang, et al. Theranostics. 2017;7(12):3106-3117. PMC5566109, Figure 5
Possible Homo sapiens genes, matched automatically to the figure's text: ITCH, PRR11, CDK2, CCNE1, CDK6, EGFR, PIK3CD, CTNNB1, HNF1B

Caption: CircRNAs and the related signaling pathways in human cancers. Wnt/β-catenin signaling pathway plays an important role in the progression of human cancers. Cir-ITH and circ-cdr1as are two key circRNAs that regulate the proteins or miRNAs in Wnt/β-catenin signaling pathway. CircTCF25, circ-Foxo3 and circZNF292 are three key circRNAs that regulate cell cycle progression in various cancers. MAPK/ERK and PI3K/AKT are key signaling pathways involved in human cancers. Several circRNAs such as ciRS-7, circ001042, circ-TTBK2 and circTCF25 have been identified as regulators of these signaling networks.
